# FAM153A
Organism: Homo sapiens
Identifier: Q9UHL3
Protein name: Protein FAM153A

Regulation collected from pathway and interaction resources:
- Binding partners, no direction known: DYNLL1 [HuRI, IntAct; PMID 32296183]

Intercellular roles and location: intracellular